propylparaben
Mus musculus, Comparative Toxicogenomics Database, MeSH C006068

Propylparaben results in increased expression of mRNA:
- Adipoq, Cebpa, Fabp4, Fasn, Lep, Pparg (PMID 22956630)
- Atf4, Ddit3, Hspa5, Xbp1 (PMID 36277366)
- Bax, Cdk4, Cdkn1a, Star (PMID 31306770)

Propylparaben results in decreased expression of mRNA:
- Bad, Bcl2, Ccna2, Ccnb1, Ccne1, Cdk2 (PMID 33358972)
- Esr1, Pgr, Prl8a2 (PMID 34101200)

Propylparaben results in increased expression of protein:
- Cyp19a1, Star (PMID 34365652)

Propylparaben results in decreased expression of protein:
- Hoxa10, Mmp9 (PMID 34101200)

Propylparaben results in increased expression of mRNA alternative form:
- Xbp1 (PMID 36277366)

Interactions in context:
- PPARG protein promotes the reaction [propylparaben binds to and results in increased activity of PPARG protein] (PMID 24155963)
- propylparaben binds to and results in increased activity of PPARG protein (PMID 33049310)

Effects on cell and tissue processes:
- propylparaben affects actin filament organization, in Embryo, Mammalian, Blastocyst (PMID 40043921)
- propylparaben results in decreased antral ovarian follicle growth, in Ovary (PMID 31306770)
- propylparaben results in decreased blastocyst hatching, in Embryo, Mammalian, Zona Pellucida, Blastocyst (PMID 40043921)
- propylparaben results in decreased cell growth, in Embryoid Bodies (PMID 36277366)
- propylparaben results in decreased cell population proliferation, in Oviducts, Epithelial Cells, Cell Line, Transformed (PMID 33358972)
- propylparaben results in decreased cellular metabolic process, in Embryonic Stem Cells, Cell Line (PMID 36277366)
- propylparaben results in decreased cellular metabolic process, in 3T3 Cells (PMID 36277366)
- propylparaben results in decreased cellular metabolic process, in Embryoid Bodies (PMID 36277366)
- propylparaben results in increased cellular response to DNA damage stimulus, in Mammary Glands, Animal, Epithelium (PMID 31939680)
- propylparaben results in decreased embryo implantation, in Endometrium (PMID 34101200)
- propylparaben results in increased estradiol secretion, in Ovary (PMID 31306770)
- propylparaben affects estrous cycle, in Ovary (PMID 34365652)
- propylparaben results in increased fat cell differentiation, in 3T3 Cells (PMID 24155963)
- T 0070907 inhibits the reaction [propylparaben results in increased fat cell differentiation], in 3T3 Cells (PMID 24155963)
- [propylparaben affects mitotic cell cycle process] which results in increased G2/M transition of mitotic cell cycle, in Oviducts, Epithelial Cells, Cell Line, Transformed (PMID 33358972)
- propylparaben results in decreased inner cell mass cell proliferation, in Embryo, Mammalian, Zona Pellucida, Blastocyst (PMID 40043921)
- propylparaben results in increased micronucleus organization, in Embryo, Mammalian, Blastocyst (PMID 40043921)
- propylparaben affects mitotic cell cycle process, in Oviducts, Epithelial Cells, Cell Line, Transformed (PMID 33358972)
- [propylparaben affects mitotic cell cycle process] which results in decreased mitotic S phase, in Oviducts, Epithelial Cells, Cell Line, Transformed (PMID 33358972)
- propylparaben results in increased negative regulation of embryonic development, in Embryo, Mammalian (PMID 40043921)
- propylparaben results in increased negative regulation of oocyte development, in Ovary (PMID 34365652)
- propylparaben results in increased positive regulation of estrogen biosynthetic process, in Ovary (PMID 34365652)
- propylparaben results in increased positive regulation of estrogen secretion, in Ovary (PMID 34365652)
- propylparaben results in increased positive regulation of estrogen secretion, in Endometrium (PMID 34101200)
- propylparaben results in increased positive regulation of progesterone secretion, in Endometrium (PMID 34101200)
- propylparaben results in increased testosterone secretion, in Ovary (PMID 31306770)
